Amino sugar and nucleotide sugar metabolism in Saccharomyces cerevisiae S288C
Subsystem of Smallbone2013 - Yeast metabolic model with linlog rate law (BioModels BIOMD0000000471), a genome-scale metabolic model of Saccharomyces cerevisiae S288C. It holds 3 reactions.
The model assigns no subsystems; reactions are grouped by the KEGG pathway of their KEGG reaction, so a group may be only a fragment of its pathway.

- D-mannose 6-phosphate <-> D-mannose 1-phosphate in the cell. phosphomannomutase, no gene assigned.
- D-mannose 1-phosphate + GTP <-> diphosphate + GDP-alpha-D-mannose in the cell. mannose-1-phosphate guanylyltransferase, no gene assigned.
- D-glucose 1-phosphate + UTP <-> diphosphate + UDP-D-glucose in the cell. UTP-glucose-1-phosphate uridylyltransferase, no gene assigned.